Relations of Homo sapiens CD19 in Comparative Toxicogenomics Database, through Pathway Commons
Pathway Commons computed the links between genes from records about chemicals. Many just mean that two genes share a chemical or a treatment in the cited papers.

CD19 has its expression controlled by NOG [PMID 27188386].
CD19 is affected by (+)-catechin [PMID 15465739, 24763279]; 2-palmitoylglycerol [PMID 37199045]; CGP 52608 [PMID 28238834]; Gold [PMID 36057382]; S-(1,2-dichlorovinyl)-L-cysteine [PMID 35811015]; benzo[a]pyrene [PMID 27901495]; bis(2-ethylhexyl) phthalate [PMID 28412506, 31163220]; deguelin [PMID 33512557]; dorsomorphin [PMID 27188386]; entinostat [PMID 26272509, 27188386]; fingolimod hydrochloride [PMID 28662296]; hydroxychloroquine [PMID 28863153]; methotrexate [PMID 17400583, 28863153]; methyl methanesulfonate [PMID 23649840]; silicon dioxide [PMID 25895662]; sulfasalazine [PMID 28863153]; urethane [PMID 28818685]; valproic acid [PMID 25979313, 29154799].
CD19 is in a complex with RORA.